Curated chemical-gene interactions, Comparative Toxicogenomics Database
Organism: Gerbillinae

The compound results in increased expression of protein:
- BDNF, CAT, SOD1 (PMID 17328894)

Compound: Fluoxetine (MeSH D005473)
